# trafficking protein particle complex subunit 4
KEGG ortholog K20303
Symbol: TRAPPC4, TRS23

## Diseases
- Neurodevelopmental disorder with structural brain abnormalities (H02470)

## Functional classification
- KEGG Orthology (KO) > Brite Hierarchies > Protein families: genetic information processing > Membrane trafficking
- Membrane trafficking > Endosome - Golgi transport > Tethering complex > TRAPP complex II
- Membrane trafficking > Endoplasmic reticulum (ER) - Golgi transport > Forward pathways > TRAPP complex I

## Genes in model organisms
- Homo sapiens (human): TRAPPC4
- Mus musculus (house mouse): Trappc4
- Drosophila melanogaster (fruit fly): Trs23
- Caenorhabditis elegans (nematode): trpp-4
- Saccharomyces cerevisiae (budding yeast): TRS23
- Arabidopsis thaliana (thale cress): AT5G02280
- Rattus norvegicus (rat): Trappc4
- Danio rerio (zebrafish): trappc4
- Schizosaccharomyces pombe (fission yeast): trs23
- Oryza sativa japonica (Japanese rice): 4343141, 9266914

## References
- Yip CK et al. Molecular architecture of the TRAPPII complex and implications for vesicle tethering. Nat Struct Mol Biol 17:1298-304 (2010) doi:10.1038/nsmb.1914
